EC 2.5.1.1: dimethylallyltranstransferase (BRENDA) (part 2 of 2)
Reaction: dimethylallyl diphosphate + isopentenyl diphosphate = diphosphate + geranyl diphosphate

Protein in Sus scrofa: bifunctional geranyl diphosphate synthase EC 2.5.1.1 and farnesyl diphosphate synthase EC 2.5.1.10 [Nagaki 2009a, Nagaki 2009c]; studied in [Nagaki 2009b]
Substrates and products in Sus scrofa: (Z)-ethynyldimethylallyl diphosphate + isopentenyl diphosphate -> (Z)-ethynylfarnesyl diphosphate + diphosphate (product: sole product with wild-type, yield is 21.9% Z-ethynylfarnesyl diphosphate, compared with 100% for the reaction of dimethylallyl diphosphate with isopentenyl diphosphate) [Nagaki 2009a]; vinyldimethylallyl diphosphate + isopentenyl diphosphate -> vinylgeranyl diphosphate + vinylfarnesyl diphosphate + diphosphate (product: 14.3% vinylgeranyl diphosphate plus 23.3% vinylfarnesyl diphosphate, compared with 100% for the reaction of dimethylallyl diphosphate with isopentenyl diphosphate) [Nagaki 2009a]; methoxymethoxydimethylallyl diphosphate + isopentenyl diphosphate -> methoxymethoxygeranyl diphosphate + diphosphate yield is 1% methoxymethoxygeranyl diphosphate, compared with 100% for the reaction of dimethylallyl diphosphate with isopentenyl diphosphate [Nagaki 2009b]; propoxygeranyl diphosphate + isopentenyl diphosphate -> propoxyfarnesyl diphosphate + diphosphate yield is 62% methoxymethoxygeranyl diphosphate, compared with 100% for the reaction of dimethylallyl diphosphate with isopentenyl diphosphate [Nagaki 2009b]; cyclohexylideneethyl diphosphate + isopentenyl diphosphate -> 10-cyclohexyliden-3,7-dimethyldeca-2,6-dien-1-ol + ? (product: double condensation product, relative yield 3.0%) [Nagaki 2009c]; dimethylallyl diphosphate + isopentenyl diphosphate -> diphosphate + geranyl diphosphate (product: relative yield 100%) [Nagaki 2009c]; geranyl diphosphate + 2-cyclohexenylethyl diphosphate -> (S)-geranylcyclohexylideneethyl diphosphate + diphosphate (product: relative yield 42.2%) [Nagaki 2009c]
Source tissue in Sus scrofa: liver [Nagaki 2009a, Nagaki 2009b, Nagaki 2009c]
Variants in Sus scrofa: Y81D (contrary to wild-type, reaction of (Z)-ethynyldimethylallyl diphosphate plus isopentenyl diphosphate yields a mixture of products ethynylgeranyl, ethynylfarnesyl, and ethynylgeranylgeranyl diphosphates) [Nagaki 2009a]

Protein in Mycobacterium tuberculosis: studied in [Mann 2011]
Substrates and products in Mycobacterium tuberculosis: dimethylallyl diphosphate + isopentenyl diphosphate -> (E)-geranyl diphosphate + diphosphate [Mann 2011]
KM in Mycobacterium tuberculosis: 0.058 mM for dimethylallyl diphosphate (in 50 mM sodium phosphate (pH 7.0), at 37°C) [Mann 2011]; 0.163 mM for isopentenyl diphosphate (in 50 mM sodium phosphate (pH 7.0), at 37°C) [Mann 2011]
kcat in Mycobacterium tuberculosis: 0.012 s-1 for isopentenyl diphosphate (in 50 mM sodium phosphate (pH 7.0), at 37°C) [Mann 2011]; 0.085 s-1 for dimethylallyl diphosphate (in 50 mM sodium phosphate (pH 7.0), at 37°C) [Mann 2011]
Function in Mycobacterium tuberculosis: metabolism (the enzyme is able to provide the geranyl diphosphate precursor required for efficient production of both double bond isomers of farnesyl diphosphate in Mycobacterium tuberculosis) [Mann 2011]
Cloning in Mycobacterium tuberculosis: expressed in Escherichia coli strain C41 [Mann 2011]
Purification in Mycobacterium tuberculosis: Ni-NTA column chromatography [Mann 2011]
Names used in Mycobacterium tuberculosis: (E)-geranyl diphosphate synthase [Mann 2011]; Rv0989c [Mann 2011]

Protein in Aspergillus fischeri: studied in [Pockrandt 2013]
Natural substrates and products in Aspergillus fischeri: dimethylallyl diphosphate + isopentenyl diphosphate -> diphosphate + geranyl diphosphate [Pockrandt 2013]
Substrates and products in Aspergillus fischeri: dimethylallyl diphosphate + (R)-benzodiazepinedione -> aszonalenin + diphosphate [Pockrandt 2013]; geranyl diphosphate + (3S)-3-(1H-indol-3-ylmethyl)-3,4-dihydro-1H-1,4-benzodiazepine-2,5-dione -> (3S)-3-([6-[(2Z)-2-ethylidene-6-methylhept-5-en-1-yl]-1H-indol-3-yl]methyl)-3,4-dihydro-1H-1,4-benzodiazepine-2,5-dione + (3S)-3-([7-[(2Z)-7-methylocta-2,6-dien-1-yl]-1H-indol-3-yl]methyl)-3,4-dihydro-1H-1,4-benzodiazepine-2,5-dione + diphosphate (product: 31% + 60% yield) [Pockrandt 2013]; geranyl diphosphate + (3S,6R)-3-(4-hydroxybenzyl)-6-(1H-indol-3-ylmethyl)piperazine-2,5-dione -> (3R,6S)-3-([6-[(2Z)-3,7-dimethylocta-2,6-dien-1-yl]-1H-indol-3-yl]methyl)-6-[(4-hydroxyphenyl)methyl]piperazine-2,5-dione + (3R,6S)-3-([7-[(2Z)-3,7-dimethylocta-2,6-dien-1-yl]-1H-indol-3-yl]methyl)-6-[(4-hydroxyphenyl)methyl]piperazine-2,5-dione + diphosphate (product: 32% + 13% yield) [Pockrandt 2013]; geranyl diphosphate + (3S,6S)-3,6-bis(1H-indol-3-ylmethyl)piperazine-2,5-dione -> (3S,6S)-3-([6-[(2E)-3,7-dimethylocta-2,6-dien-1-yl]-1H-indol-3-yl]methyl)-6-[(1H-indol-3-yl)methyl]piperazine-2,5-dione + (3S,6S)-3-([7-[(2Z)-3,7-dimethylocta-2,6-dien-1-yl]-1H-indol-3-yl]methyl)-6-[(1H-indol-3-yl)methyl]piperazine-2,5-dione + diphosphate (product: 15% + 35% yield) [Pockrandt 2013]; geranyl diphosphate + (3S,6S)-3-(1H-indol-3-ylmethyl)-6-(2-methylpropyl)piperazine-2,5-dione -> (3S,6S)-3-([6-[(2E)-3,7-dimethylocta-2,6-dien-1-yl]-1H-indol-3-yl]methyl)-6-(2-methylpropyl)piperazine-2,5-dione + (3S,6S)-3-([7-[(2E)-3,7-dimethylocta-2,6-dien-1-yl]-1H-indol-3-yl]methyl)-6-(2-methylpropyl)piperazine-2,5-dione + diphosphate (product: 15% + 57% yield) [Pockrandt 2013]; geranyl diphosphate + (3S,6S)-3-(4-hydroxybenzyl)-6-(1H-indol-3-ylmethyl)piperazine-2,5-dione -> (3R,6R)-3-([6-[(2Z)-3,7-dimethylocta-2,6-dien-1-yl]-1H-indol-3-yl]methyl)-6-[(4-hydroxyphenyl)methyl]piperazine-2,5-dione + (3S,6S)-3-([7-[(2Z)-3,7-dimethylocta-2,6-dien-1-yl]-1H-indol-3-yl]methyl)-6-[(4-hydroxyphenyl)methyl]piperazine-2,5-dione + diphosphate (product: 9% + 24% yield) [Pockrandt 2013]; geranyl diphosphate + (R)-benzodiazepinedione -> (3R)-3-([6-[(2Z)-2-ethylidene-6-methylhept-5-en-1-yl]-1H-indol-3-yl]methyl)-3,4-dihydro-1H-1,4-benzodiazepine-2,5-dione + diphosphate (product: 88% yield) [Pockrandt 2013]
Names used in Aspergillus fischeri: AnaPT [Pockrandt 2013]; dimethylallyl transferase [Pockrandt 2013]

Protein in Saccharomyces cerevisiae: studied in [Rubat 2017]
Natural substrates and products in Saccharomyces cerevisiae: dimethylallyl diphosphate + isopentenyl diphosphate -> diphosphate + geranyl diphosphate (the enzyme catalyzes the sequential condensation of two molecules of isopentenyl diphosphate (IPP) with dimethylallyl diphosphate (DMAPP), producing geranyl diphosphate (GPP) and farnesyl diphosphate) [Rubat 2017]; geranyl diphosphate + isopentenyl diphosphate -> diphosphate + (2E,6E)-farnesyl diphosphate (reaction of EC 2.5.1.10. The enzyme catalyzes the sequential condensation of two molecules of isopentenyl diphosphate (IPP) with dimethylallyl diphosphate (DMAPP), producing geranyl diphosphate (GPP) and farnesyl diphosphate) [Rubat 2017]
Function in Saccharomyces cerevisiae: metabolism (farnesyl diphosphate synthase is a key enzyme responsible for the supply of isoprenoid precursors for several essential metabolites, including sterols, dolichols and ubiquinone) [Rubat 2017]
Variants in Saccharomyces cerevisiae: A99H (the strain carrying the variant shows significant differences on geranyl diphosphate concentrations and specific growth rate) [Rubat 2017]; A99K (the strain carrying the mutant enzyme accumulates high amounts of dimethylallyl diphosphate-isopentenyl diphosphate, with a decrease in geranyl diphosphate and farnesyl diphosphate) [Rubat 2017]; A99Q (the strain carrying the mutant enzyme accumulates high amounts of dimethylallyl diphosphate-isopentenyl diphosphate, with a decrease in geranyl diphosphate and farnesyl diphosphate) [Rubat 2017]; A99R (the strain carrying the variant shows significant differences on geranyl diphosphate concentrations and specific growth rate) [Rubat 2017]; A99T (the strain carrying the variant produces unquantifiable amounts of farnesyl diphosphate and no effect on geranyl diphosphate production is observed) [Rubat 2017]; A99Y (the strain carrying the mutant enzyme accumulates high amounts of dimethylallyl diphosphate-isopentenyl diphosphate, with a decrease in geranyl diphosphate and farnesyl diphosphate) [Rubat 2017]
Names used in Saccharomyces cerevisiae: ERG20 [Rubat 2017]

Protein in Myzus persicae: Q1X876 (dual geranyl/farnesyl diphosphate synthase) [Lewis 2008]; studied in [Xi 2016]
Natural substrates and products in Myzus persicae: dimethylallyl diphosphate + isopentenyl diphosphate -> diphosphate + geranyl diphosphate [Xi 2016]
Substrates and products in Myzus persicae: dimethylallyl diphosphate + isopentenyl diphosphate -> (E,E)-farnesyl diphosphate + geranyl diphosphate + diphosphate [Lewis 2008]; enzyme is able to produce farnesyl phosphate directly from geranyl phosphate, activity of farnesylgeranyltransferase [Lewis 2008]
Localisation in Myzus persicae: plastid [Xi 2016]
Subunits in Myzus persicae: homodimer [Xi 2016]
Cloning in Myzus persicae: expressed in Camelina sativa [Xi 2016]
Names used in Myzus persicae: geranyl pyrophosphate synthase [Xi 2016]; GPPS [Xi 2016]

Protein in Geobacillus stearothermophilus: studied in [Nagaki 2009b]; bifunctional geranyl diphosphate synthase EC 2.5.1.1 and farnesyl diphosphate synthase EC 2.5.1.10 [Nagaki 2009c]
Substrates and products in Geobacillus stearothermophilus: methoxymethoxydimethylallyl diphosphate + isopentenyl diphosphate -> methoxymethoxygeranyl diphosphate + diphosphate yield is 5% methoxymethoxygeranyl diphosphate, compared with 100% for the reaction of dimethylallyl diphosphate with isopentenyl diphosphate. Mutant Y81D yields methoxymethoxyfarnesyl diphosphate with high efficiency [Nagaki 2009b]; propoxygeranyl diphosphate + isopentenyl diphosphate -> propoxyfarnesyl diphosphate + diphosphate yield is 3% methoxymethoxygeranyl diphosphate, compared with 100% for the reaction of dimethylallyl diphosphate with isopentenyl diphosphate, and 63% yield for mutant Y81D, plus 6% of propoxygeranylgeranyl diphosphate [Nagaki 2009b]; cyclohexylideneethyl diphosphate + 2-cyclohexenylethyl diphosphate -> (cyclohexylideneethyl)-cyclohexylideneethyl diphosphate (product: relative yield 0.8%) [Nagaki 2009c]; cyclohexylideneethyl diphosphate + isopentenyl diphosphate -> 10-cyclohexyliden-3,7-dimethyldeca-2,6-dien-1-ol + ? (product: double condensation product, relative yield 23.1%) [Nagaki 2009c]; dimethylallyl diphosphate + isopentenyl diphosphate -> diphosphate + geranyl diphosphate (product: relative yield 100%) [Nagaki 2009c]; geranyl diphosphate + 2-cyclohexenylethyl diphosphate -> (S)-geranylcyclohexylideneethyl diphosphate + diphosphate (product: relative yield 13.6%) [Nagaki 2009c]
Variants in Geobacillus stearothermophilus: Y81D mutant yields higher condensation products than wild-type [Nagaki 2009b]

Protein in Catharanthus roseus: GPS (B2MV87) (cultivar Dhawal) [Rai 2013]
Natural substrates and products in Catharanthus roseus: dimethylallyl diphosphate + isopentenyl diphosphate -> diphosphate + geranyl diphosphate [Rai 2013]
Metals and ions in Catharanthus roseus: Mg2+ (required) [Rai 2013]
Localisation in Catharanthus roseus: mitochondrion [Rai 2013]
Source tissue in Catharanthus roseus: leaf [Rai 2013]
Subunits in Catharanthus roseus: x * 38000, SDS-PAGE [Rai 2013]
Molecular weight in Catharanthus roseus: 38000 Da (x * 38000, SDS-PAGE) [Rai 2013]
Names used in Catharanthus roseus: geranyl diphosphate synthase [Rai 2013]; GPPS [Rai 2013]

Protein in Artemisia spiciformis: FDS-5 (Q7XYS8) [Lee 2017]
Natural substrates and products in Artemisia spiciformis: 2 dimethylallyl diphosphate -> diphosphate + chrysanthemyl diphosphate (reaction of EC 2.5.1.67, chrysanthemyl diphosphate synthase is an inefficient promiscuous enzyme, which synthesizes the irregular monoterpenes chrysanthemyl diphosphate (CPP), lavandulyl diphosphate (LPP), and trace quantities of maconelliyl diphosphate (MPP) from two molecules of DMAPP, and couples IPP to DMAPP to give GPP) [Lee 2017]; 2 dimethylallyl diphosphate -> diphosphate + lavandulyl diphosphate (reaction of EC 2.5.1.69, chrysanthemyl diphosphate synthase is an inefficient promiscuous enzyme, which synthesizes the irregular monoterpenes chrysanthemyl diphosphate (CPP), lavandulyl diphosphate (LPP), and trace quantities of maconelliyl diphosphate (MPP) from two molecules of DMAPP, and couples IPP to DMAPP to give GPP) [Lee 2017]; dimethylallyl diphosphate + isopentenyl diphosphate -> diphosphate + geranyl diphosphate (chrysanthemyl diphosphate synthase is an inefficient promiscuous enzyme, which synthesizes the irregular monoterpenes chrysanthemyl diphosphate (CPP), lavandulyl diphosphate (LPP), and trace quantities of maconelliyl diphosphate (MPP) from two molecules of DMAPP, and couples IPP to DMAPP to give GPP) [Lee 2017]; dimethylallyl diphosphate + isopentenyl diphosphate -> diphosphate + geranyl diphosphate (the enzyme catalyzes the condensation of two molecules of isopentenyl diphosphate with dimethylallyl diphosphate to generate the C15 product (2E,6E)-farnesyl diphosphate) [Lee 2017]; geranyl diphosphate + isopentenyl diphosphate -> diphosphate + (2E,6E)-farnesyl diphosphate (reaction of EC 2.5.1.10, the enzyme catalyzes the condensation of two molecules of isopentenyl diphosphate with dimethylallyl diphosphate to generate the C15 product (2E,6E)-farnesyl diphosphate) [Lee 2017]
Function in Artemisia spiciformis: evolution (Artemisia tridentata chrysanthemyl diphosphate synthase is an example of an enzyme that has evolved recently from a highly specialized parent. The origins of farnesyl diphosphate synthase date back to the very beginning of cellular life, and the enzyme has perfected its ability to catalyze chain-elongation. In contrast, Artemisia tridentata chrysanthemyl diphosphate synthase has recently evolved from Artemisia tridentata diphosphate synthase, presumably by gene duplication and random mutagenesis but is still a promiscuous inefficient catalyst in comparison with farnesyl diphosphate synthase) [Lee 2017]
Variants in Artemisia spiciformis: Artemisia tridentata ssp. spiciformis farnesyl diphosphate synthase (FPPase) and chrysanthemyl diphosphate synthase (CPPase) are closely related proteins. Farnesyl diphosphate synthase catalyzes the chain elongation of dimethylallyl diphosphate to farnesyl diphosphate by sequential addition of two molecules of isopentenyl diphosphate, while chrysanthemyl diphosphate synthase catalyzes chain elongation of dimethylallyl diphosphate to geranyl diphosphate along with condensation of two molecules of dimethylallyl diphosphate to give irregular isoprenoid carbon skeletons with cyclopropane, branched, and cyclobutane structures. Stepwise replacement of the helices and loops surrounding the active site of farnesyl diphosphate synthase by the corresponding regions from chrysanthemyl diphosphate synthase results in the gradual metamorphosis of the selective efficient chain elongation enzyme to a promiscuous relative that inefficiently catalyzes chain elongation and cyclopropanation/branching/cyclobutanation reactions. The initial replacements shift the preference for synthesis of farnesyl diphosphate to geranyl diphosphate, accompanied by a moderate loss in catalytic efficiency. Formation of irregular products only becomes competitive with chain elongation upon replacement of helix VIII [Lee 2017]
Names used in Artemisia spiciformis: FPPase [Lee 2017]

Protein in Arabidopsis thaliana: GGPPS1 (P34802) [Barja 2020]
Substrates and products in Arabidopsis thaliana: (2E,6E)-farnesyl diphosphate + isopentenyl diphosphate -> diphosphate + geranylgeranyl diphosphate (reaction of EC 2.5.1.29, the enzyme catalyze the sequential head-to-tail addition of three C5 molecules of isopentenyl diphosphate to dimethylallyl diphosphate with the concomitant release of pyrophosphate) [Barja 2020]; dimethylallyl diphosphate + isopentenyl diphosphate -> diphosphate + geranyl diphosphate (the enzyme catalyze the sequential head-to-tail addition of three C5 molecules of isopentenyl diphosphate to dimethylallyl diphosphate with the concomitant release of pyrophosphate) [Barja 2020]; geranyl diphosphate + isopentenyl diphosphate -> diphosphate + (2E,6E)-farnesyl diphosphate (reaction of EC 2.5.1.10, the enzyme catalyze the sequential head-to-tail addition of three C5 molecules of isopentenyl diphosphate to dimethylallyl diphosphate with the concomitant release of pyrophosphate) [Barja 2020]
Specific activity in Arabidopsis thaliana: a fast and inexpensive spectrophotometric protocol is described for determining the kinetic parameters of SC-PTs in purified enzyme preparations, using an adapted assay for diphosphate quantification [Barja 2020]
Function in Arabidopsis thaliana: metabolism (produces geranylgeranyl diphosphate for the synthesis of carotenoids in the chloroplast) [Barja 2020]
Localisation in Arabidopsis thaliana: chloroplast [Barja 2020]
Names used in Arabidopsis thaliana: At4g36810 [Barja 2020]; GGPPS11 [Barja 2020]

Protein in Dendroctonus ponderosae: IDS (I1VJ84) (mountain pine beetle) [Keeling 2013]
Natural substrates and products in Dendroctonus ponderosae: dimethylallyl diphosphate + isopentenyl diphosphate -> diphosphate + geranyl diphosphate [Keeling 2013]
Subunits in Dendroctonus ponderosae: x * 49400, calculated from amino acid sequence [Keeling 2013]
Molecular weight in Dendroctonus ponderosae: 49400 Da [Keeling 2013]
pI in Dendroctonus ponderosae: 9 (calculated from amino acid sequence) [Keeling 2013]
Names used in Dendroctonus ponderosae: GPP/FPP synthase (bifunctional enzyme) [Keeling 2013]; IDS [Keeling 2013]; isoprenyl diphosphate synthase [Keeling 2013]

Protein in Acyrthosiphon pisum: Q1X877 (dual geranyl/farnesyl diphosphate synthase) [Vandermoten 2009]
Substrates and products in Acyrthosiphon pisum: dimethylallyl diphosphate + isopentenyl diphosphate -> (E,E)-farnesyl diphosphate + geranyl diphosphate + diphosphate (product: ratio geranyl diphosphate/farnesyl diphosphate is about 2:1) [Vandermoten 2009]
Variants in Acyrthosiphon pisum: L110A (complete loss of activity) [Vandermoten 2009]; L110W (about 50% decrease in reaction rate, increase in production of geranyl diphosphate) [Vandermoten 2009]; Q107E (increase in production of geranyl diphosphate) [Vandermoten 2009]; Q107F (increase in production of farnesyl diphosphate) [Vandermoten 2009]
Crystal structure in Acyrthosiphon pisum: molecular dynamics simulations for wild-type and mutants Q107E, L110W, Q107F, Q107F/L110A, L110A [Vandermoten 2009]

Protein in Aedes aegypti: 5578269 (Q17F78) [Rivera-Perez 2015]
Natural substrates and products in Aedes aegypti: dimethylallyl diphosphate + 2 isopentenyl diphosphate -> 2 diphosphate + farnesyl diphosphate (product: in the presence of Mg2+) [Rivera-Perez 2015]; dimethylallyl diphosphate + isopentenyl diphosphate -> diphosphate + geranyl diphosphate (product: in the presence of Co2+) [Rivera-Perez 2015]
Metals and ions in Aedes aegypti: Co2+ (required for the production of geranyl diphosphate) [Rivera-Perez 2015]
Purification in Aedes aegypti: cobalt column chromatography, and gel filtration [Rivera-Perez 2015]
Names used in Aedes aegypti: farnesyl diphosphate synthase [Rivera-Perez 2015]; FPPS [Rivera-Perez 2015]

Protein in Antirrhinum majus: studied in [Nagegowda 2010]
Substrates and products in Antirrhinum majus: dimethylallyl diphosphate + isopentenyl diphosphate -> geranyl diphosphate + diphosphate [Nagegowda 2010]
Localisation in Antirrhinum majus: cytosol [Nagegowda 2010]
Subunits in Antirrhinum majus: heterodimer [Nagegowda 2010]
Names used in Antirrhinum majus: GPP synthase [Nagegowda 2010]; GPPS [Nagegowda 2010]

Protein in Clarkia breweri: Q6QLU5 (small subunit of GPP synthase) [Nagegowda 2010]
Substrates and products in Clarkia breweri: dimethylallyl diphosphate + isopentenyl diphosphate -> geranyl diphosphate + diphosphate [Nagegowda 2010]
Localisation in Clarkia breweri: cytosol [Nagegowda 2010]
Subunits in Clarkia breweri: heterodimer [Nagegowda 2010]
Names used in Clarkia breweri: GPP synthase [Nagegowda 2010]; GPPS [Nagegowda 2010]

Protein in Choristoneura fumiferana: Q1XAB1 [Picard 2018]
Natural substrates and products in Choristoneura fumiferana: dimethylallyl diphosphate + isopentenyl diphosphate -> diphosphate + geranyl diphosphate (the enzyme catalyzes the condensation of two molecules of isopentenyl diphosphate with dimethylallyl diphosphate to generate the C15 product (2E,6E)-farnesyl diphosphate) [Picard 2018]; geranyl diphosphate + isopentenyl diphosphate -> diphosphate + (2E,6E)-farnesyl diphosphate (reaction of EC 2.5.1.10, the enzyme catalyzes the condensation of two molecules of isopentenyl diphosphate with dimethylallyl diphosphate to generate the C15 product (2E,6E)-farnesyl diphosphate) [Picard 2018]
Function in Choristoneura fumiferana: metabolism (the enzyme plays a key role in the biosynthesis of the morphogenetic and gonadotropic juvenile hormone) [Picard 2018]
Crystal structure in Choristoneura fumiferana: microbatch-under-oil method, crystal structures of apoenzyme, ligand-bound enzyme, and inhibitor-bound structures [Picard 2018]
Names used in Choristoneura fumiferana: FPPS2 [Picard 2018]

Protein in Camptotheca acuminata: A0A2H4ULH9 [Yang 2017]
Natural substrates and products in Camptotheca acuminata: dimethylallyl diphosphate + isopentenyl diphosphate -> diphosphate + geranyl diphosphate [Yang 2017]
Cloning in Camptotheca acuminata: a homomeric geranyl-diphosphate synthase from Camptotheca acuminata, a camptothecin-producing plant, is obtained from 5'- and 3'-rapid amplification of cDNA ends and subsequent overlap extension and convenient PCR amplifications. The truncate enzyme (tCaGPPS) is introduced to replace ispA of pBbA5c-MevT(CO)-MBIS(CO, ispA), a de novo biosynthetic construct for farnesyl diphosphate generation, and overexpressed in Escherichia coli together with the truncated geraniol synthase-encoding gene (tCaGES) from Camptotheca acuminata, to confirm geranyl-diphosphate synthase-catalyzed reaction in vivo. The tCaGPPS and tCaGES genes with different copy numbers are introduced into Escherichia coli to balance their catalytic potential for high-yield geraniol production. A 1.6fold increase of geraniol production is obtained when four copies of tCaGPPS and one copy of tCaGES are introduced into Escherichia coli. The following fermentation conditions optimization, including removal of organic layers and addition of new n-decane, leads to a 74.6 mg/l of geraniol production [Yang 2017]
Names used in Camptotheca acuminata: GPP synthase [Yang 2017]; GPPS [Yang 2017]

Protein in Corynebacterium glutamicum ATCC 13032: studied in [Heider 2014]
Natural substrates and products in Corynebacterium glutamicum ATCC 13032: dimethylallyl diphosphate + isopentenyl diphosphate <=> diphosphate + geranyl diphosphate (highest catalytic efficiency) [Heider 2014]; diphosphate + geranyl diphosphate <=> dimethylallyl diphosphate + isopentenyl diphosphate [Heider 2014]
Substrates and products in Corynebacterium glutamicum ATCC 13032: diphosphate + farnesyl diphosphate <=> ? [Heider 2014]

Protein in Aspergillus fumigatus: studied in [Liebhold 2013]
Natural substrates and products in Aspergillus fumigatus: dimethylallyl diphosphate + isopentenyl diphosphate -> diphosphate + geranyl diphosphate [Liebhold 2013]
Names used in Aspergillus fumigatus: dimethylallyl transferase [Liebhold 2013]; FgaPT2 [Liebhold 2013]

Protein in Ips pini: GPPS (Q58GE8) (bifunctional enzyme: geranyldiphosphate synthase/myrcene synthase) [Gilg 2009]
Substrates and products in Ips pini: dimethylallyl diphosphate + isopentenyl diphosphate -> diphosphate + geranyl diphosphate (bifunctional enzyme: geranyldiphosphate synthase (EC 2.5.1.1)/myrcene synthase (EC 4.2.3.15). When the recombinant enzyme is incubated with dimethylallyl diphosphate and isopentenyl diphosphate as cosubstrates, the level of geranyl diphosphate formed is approximately tenfold higher than the level of myrcene formed. The data suggest that geranyl diphosphate is a free intermediate in myrcene production) [Gilg 2009]
Cloning in Ips pini: expression in Escherichia coli [Gilg 2009]

Protein in Mycobacterium tuberculosis CDC 1551: studied in [Mann 2011]
Substrates and products in Mycobacterium tuberculosis CDC 1551: dimethylallyl diphosphate + isopentenyl diphosphate -> (E)-geranyl diphosphate + diphosphate [Mann 2011]

Organism in unnamed organism: bifunctional geranyl diphosphate synthase EC 2.5.1.1 and farnesyl diphosphate synthase EC 2.5.1.10 [Nagaki 2009b]

References:
[Vandermoten 2009] Vandermoten, S.; Santini, S.; Haubruge, E.; Heuze, F.; Francis, F.; Brasseur, R.; Cusson, M.; Charloteaux, B. Structural features conferring dual geranyl/farnesyl diphosphate synthase activity to an aphid prenyltransferase (2009), Insect Biochem. Mol. Biol., 39, 707-716.
[Lewis 2008] Lewis, M.J.; Prosser, I.M.; Mohib, A.; Field, L.M. Cloning and characterisation of a prenyltransferase from the aphid Myzus persicae with potential involvement in alarm pheromone biosynthesis (2008), Insect Mol. Biol., 17, 437-443.
[Nagaki 2009a] Nagaki, M.; Musashi, T.; Hirano, Y.; Tanaka, H.; Ichita, J.; Maki, Y.; Koyama, T. Substrate specificities of farnesyl diphosphate synthases of Bacillus stearothermophilus and porcine liver with allylic substrate homologs having vinyl or ethynyl group (2009), J. Mol. Catal. B, 59, 163-167.
[Nagaki 2009b] Nagaki, M.; Nakada, M.; Musashi, T.; Kawakami, J.; Endo, T.; Maki, Y.; Koyama, T. Substrate specificities of wild and mutated farnesyl diphosphate synthases: Reactivity of allylic substrate homologs having hydrophilic groups at omega-position (2009), J. Mol. Catal. B, 59, 225-230.
[Nagaki 2009c] Nagaki, M.; Kanno, H.; Musashi, T.; Shimizu, R.; Maki, Y.; Sagami, H.; Koyama, T. Substrate specificities of farnesyl diphosphate synthases from Bacillus stearothermophilus and porcine liver with cyclic substrate homologs (2009), J. Mol. Catal. B, 60, 186-190.
[Gilg 2009] Gilg, A.B.; Tittiger, C.; Blomquist, G.J. Unique animal prenyltransferase with monoterpene synthase activity (2009), Naturwissenschaften, 96, 731-735.
[Mann 2011] Mann, F.M.; Thomas, J.A.; Peters, R.J. Rv0989c encodes a novel (E)-geranyl diphosphate synthase facilitating decaprenyl diphosphate biosynthesis in Mycobacterium tuberculosis (2011), FEBS Lett., 585, 549-554.
[Nagegowda 2010] Nagegowda, D. The small subunit of geranyl diphosphate synthase: A tool to improve aroma and flavour by metabolic engineering (2010), J. Biosci., 35, 167-169.
[Pockrandt 2013] Pockrandt, D.; Li, S.M. Geranylation of cyclic dipeptides by the dimethylallyl transferase AnaPT resulting in a shift of prenylation position on the indole ring (2013), ChemBioChem, 14, 2023-2028.
[Heider 2014] Heider, S.A.; Peters-Wendisch, P.; Beekwilder, J.; Wendisch, V.F. IdsA is the major geranylgeranyl pyrophosphate synthase involved in carotenogenesis in Corynebacterium glutamicum (2014), FEBS J., 281, 4906-4920.
[Rivera-Perez 2015] Rivera-Perez, C.; Nyati, P.; Noriega, F.G. A corpora allata farnesyl diphosphate synthase in mosquitoes displaying a metal ion dependent substrate specificity (2015), Insect Biochem. Mol. Biol., 64, 44-50.
[Rai 2013] Rai, A.; Smita, S.S.; Singh, A.K.; Shanker, K.; Nagegowda, D.A. Heteromeric and homomeric geranyl diphosphate synthases from Catharanthus roseus and their role in monoterpene indole alkaloid biosynthesis (2013), Mol. Plant, 6, 1531-1549.
[Liebhold 2013] Liebhold, M.; Li, S.M. Regiospecific benzylation of tryptophan and derivatives catalyzed by a fungal dimethylallyl transferase (2013), Org. Lett., 15, 5834-5837.
[Xi 2016] Xi, J.; Rossi, L.; Lin, X.; Xie, D.Y. Overexpression of a synthetic insect-plant geranyl pyrophosphate synthase gene in Camelina sativa alters plant growth and terpene biosynthesis (2016), Planta, 244, 215-230.
[Keeling 2013] Keeling, C.I.; Chiu, C.C.; Aw, T.; Li, M.; Henderson, H.; Tittiger, C.; Weng, H.B.; Blomquist, G.J.; Bohlmann, J. Frontalin pheromone biosynthesis in the mountain pine beetle, Dendroctonus ponderosae, and the role of isoprenyl diphosphate synthases (2013), Proc. Natl. Acad. Sci. USA, 110, 18838-18843.
[Yang 2017] Yang, L.; Jiang, L.; Li, W.; Yang, Y.; Zhang, G.; Luo, Y. A homomeric geranyl diphosphate synthase-encoding gene from Camptotheca acuminata and its combinatorial optimization for production of geraniol in Escherichia coli (2017), J. Ind. Microbiol. Biotechnol., 44, 1431-1441 .
[Rubat 2017] Rubat, S.; Varas, I.; Sepulveda, R.; Almonacid, D.; Gonzalez-Nilo, F.; Agosin, E. Increasing the intracellular isoprenoid pool in Saccharomyces cerevisiae by structural fine-tuning of a bifunctional farnesyl diphosphate synthase (2017), FEMS Yeast Res., 17, fox032 .
[Picard 2018] Picard, M.E.; Nisole, A.; Beliveau, C.; Sen, S.; Barbar, A.; Shi, R.; Cusson, M. Structural characterization of a lepidopteran type-II farnesyl diphosphate synthase from the spruce budworm, Choristoneura fumiferana Implications for inhibitor design (2018), Insect Biochem. Mol. Biol., 92, 84-92 .
[Lee 2017] Lee, J.S.; Pan, J.J.; Ramamoorthy, G.; Poulter, C.D. Structure-function studies of Artemisia tridentata farnesyl diphosphate synthase and chrysanthemyl diphosphate synthase by site-directed mutagenesis and morphogenesis (2017), J. Am. Chem. Soc., 139, 14556-14567 .
[Barja 2020] Barja, M.V.; Rodriguez-Concepcion, M. A Simple In vitro assay to measure the activity of geranylgeranyl diphosphate synthase and other short-chain prenyltransferases (2020), Methods Mol. Biol., 2083, 27-38 .